CMP-3-deoxy-D-manno-octulosonate biosynthesis in Methylibium petroleiphilum (strain ATCC BAA-1232 / LMG 22953 / PM1)

Class: Nucleotide-sugar biosynthesis

Sub-pathway: CMP-3-deoxy-D-manno-octulosonate from 3-deoxy-D-manno-octulosonate and CTP
Step 1 of 1: 3-deoxy-manno-octulosonate cytidylyltransferase, gene kdsB (Mpe_A2487), UniProt A2SIQ3, EC 2.7.7.38
  3-deoxy-alpha-D-manno-oct-2-ulosonate + CTP = CMP-3-deoxy-beta-D-manno-octulosonate + diphosphate [RHEA:23448]
  Location: Cytoplasm
  Evidence for the pathway: by sequence model
